Pathway figure: JNK pathway is conserved between mammals and flies
Paper: JNK Pathway in CNS Pathologies. Teresa de los Reyes Corrales, et al. Int J Mol Sci. 2021 Apr;22(8):3883. PMC8070500, F1
Possible Homo sapiens genes, matched automatically to the figure's text: TNF, UNK, JUN, FOS, TF

Caption: The JNK pathway is conserved between mammals and flies. Upon internal and external stress stimuli, ligands (ex. TNF/Egr) activate transmembrane receptors (ex. TNFαR/ Grnd) and initiate a cellular response based on a MAPK cascade phosphorylation. In mammals, different ligands can trigger the signal path; while in Drosophila, Eiger (Egr) is the TNF ligand that predominantly initiates the stress response via TNF receptors (Grindewal, Grnd; or Wengen, Wng). In mammals, there is MAPK path gene redundancy that is shown in this diagram compared with flies. MAPKs are encoded by multiple genes in mammals, whereas in Drosophila, one single gene is described for each enzyme. The cellular response converges in JNK/Bsk phosphorylation, which triggers the expression of transcription factors as Jun/Jra and Fos/Jay, known as an AP-1/dAP-1 complex. Finally, AP1/dAP-1 modulates the transcriptional program of genes involved in a variety of biological activities. This pathway can be activated at other steps indicated with dotted lines in the diagram.
